Organism: Saccharomyces cerevisiae S288C
Source: Gene Ontology annotations (SGD)

Targets (3):
- RAD57 (S000002411), putative DNA-dependent ATPase RAD57: target of ubiquitin-protein transferase activity, direct assay, PMID 18032921
- RAD52 (S000004494), recombinase RAD52: target of ubiquitin-protein transferase activity, direct assay, PMID 18032921; target of ubiquitin-protein transferase activity, direct assay, PMID 17848550
- KAR9 (S000006190), Kar9p: target of ubiquitin-protein transferase activity, direct assay, PMID 26906737

Protein: SLX8
Regulator gene: S000000918, SUMO-targeted ubiquitin ligase complex subunit SLX8
